Amygdalin
Homo sapiens, Comparative Toxicogenomics Database, MeSH D000678

Interactions in context:
- Amygdalin inhibits the reaction [TGFB1 protein results in increased expression of ACTA2 mRNA] (PMID 36457260)
- Amygdalin inhibits the reaction [TGFB1 protein results in increased expression of ACTA2 protein] (PMID 36457260)
- Amygdalin inhibits the reaction [TGFB1 protein results in increased expression of FN1 mRNA] (PMID 36457260)
- Amygdalin inhibits the reaction [TGFB1 protein results in increased expression of FN1 protein] (PMID 36457260)
- Amygdalin inhibits the reaction [TGFB1 protein results in increased expression of HPSE protein] (PMID 36457260)
- Amygdalin inhibits the reaction [Lipopolysaccharides results in increased expression of PTGS1 mRNA] (PMID 33149750)
- [peoniflorin co-treated with benzoylpaeoniflorin co-treated with Amygdalin] inhibits the reaction [Lipopolysaccharides results in increased expression of PTGS1 mRNA] (PMID 33149750)
- Amygdalin inhibits the reaction [Lipopolysaccharides results in increased expression of PTGS2 mRNA] (PMID 33149750)
- [peoniflorin co-treated with benzoylpaeoniflorin co-treated with Amygdalin] inhibits the reaction [Lipopolysaccharides results in increased expression of PTGS2 mRNA] (PMID 33149750)
- Amygdalin inhibits the reaction [TGFB1 protein results in increased expression of VIM mRNA] (PMID 36457260)
- Amygdalin inhibits the reaction [TGFB1 protein results in increased expression of VIM protein] (PMID 36457260)
- Amygdalin inhibits the reaction [TGFB1 protein results in increased secretion of TGFB1 protein] (PMID 36457260)
